Curated chemical-gene interactions, Comparative Toxicogenomics Database
Organism: Homo sapiens

Interactions in context:
- COMT protein affects the chemical synthesis of the compound (PMID 15377160)

Compound: 2-hydroxy-3-methoxyestradiol (MeSH C475868)
